Gentamicins
Sus scrofa, Comparative Toxicogenomics Database, MeSH D005839

Gentamicins results in increased expression of mRNA:
- CASP3, EXOC6, HAVCR1, ICAM1 (PMID 28372472)

Gentamicins results in increased expression of protein modified form:
- BAX (PMID 16569831)
